Organism: Azoarcus olearius

Sub-pathway: L-glutamate 5-semialdehyde from L-glutamate
Step 1 of 2: Glutamate 5-kinase, gene proB (azo3170), UniProt A1KAD1, EC 2.7.2.11
  L-glutamate + ATP = L-glutamyl 5-phosphate + ADP [RHEA:14877]
  Location: Cytoplasm
  Evidence for the pathway: by sequence model
Step 2 of 2: Gamma-glutamyl phosphate reductase, gene proA (azo3218), UniProt A1KAH8, EC 1.2.1.41
  L-glutamate 5-semialdehyde + phosphate + NADP(+) = L-glutamyl 5-phosphate + NADPH + H(+) [RHEA:19541]
  Location: Cytoplasm
  Function: Catalyzes the NADPH-dependent reduction of L-glutamate 5-phosphate into L-glutamate 5-semialdehyde and phosphate. The product spontaneously undergoes cyclization to form 1-pyrroline-5-carboxylate.
  Evidence for the pathway: by sequence model

Pathway: L-proline biosynthesis (amino-acid biosynthesis) in Azoarcus olearius.
